(7Z,10Z,13Z,16Z,19Z)-docosapentaenoyl-CoA + AH2 + O2 = (4Z,7Z,10Z,13Z,16Z,19Z)-docosahexaenoyl-CoA + A + 2 H2O
Rhea reaction RHEA:39295

Left side:
- (7Z,10Z,13Z,16Z,19Z)-docosapentaenoyl-CoA [(7Z,10Z,13Z,16Z,19Z)-docosapentaenoyl-CoA(4−)]: CHEBI:73870; formula C43H64N7O17P3S, charge -4; SMILES CC/C=C\C/C=C\C/C=C\C/C=C\C/C=C\CCCCCC(=O)SCCNC(=O)CCNC(=O)[C@H](O)C(C)(C)COP(=O)([O-])OP(=O)([O-])OC[C@H]1O[C@@H](n2cnc3c(N)ncnc32)[C@H](O)[C@@H]1OP(=O)([O-])[O-]
- AH2 [hydrogen donor]: CHEBI:17499; formula H2R, charge 0; SMILES [H]*[H]
- O2 [dioxygen]: CHEBI:15379; formula O2, charge 0; SMILES O=O
Right side:
- (4Z,7Z,10Z,13Z,16Z,19Z)-docosahexaenoyl-CoA [(4Z,7Z,10Z,13Z,16Z,19Z)-docosahexaenoyl-CoA(4−)]: CHEBI:74298; formula C43H62N7O17P3S, charge -4; SMILES CC/C=C\C/C=C\C/C=C\C/C=C\C/C=C\C/C=C\CCC(=O)SCCNC(=O)CCNC(=O)[C@H](O)C(C)(C)COP(=O)([O-])OP(=O)([O-])OC[C@H]1O[C@@H](n2cnc3c(N)ncnc32)[C@H](O)[C@@H]1OP(=O)([O-])[O-]
- A [hydrogen acceptor]: CHEBI:13193; formula R, charge 0; SMILES *
- 2 x H2O [water]: CHEBI:15377; formula H2O, charge 0; SMILES O
Reaction SMILES (left to right): CC/C=C\C/C=C\C/C=C\C/C=C\C/C=C\CCCCCC(=O)SCCNC(=O)CCNC(=O)[C@H](O)C(C)(C)COP(=O)([O-])OP(=O)([O-])OC[C@H]1O[C@@H](N2C=NC3=C2N=CN=C3N)[C@H](O)[C@@H]1OP(=O)([O-])[O-].[H]*[H].O=O>>CC/C=C\C/C=C\C/C=C\C/C=C\C/C=C\C/C=C\CCC(=O)SCCNC(=O)CCNC(=O)[C@H](O)C(C)(C)COP(=O)([O-])OP(=O)([O-])OC[C@H]1O[C@@H](N2C=NC3=C2N=CN=C3N)[C@H](O)[C@@H]1OP(=O)([O-])[O-].*.[H]O[H].[H]O[H]
Status: approved, chemically balanced.
General form of 1 reaction(s):
- (7Z,10Z,13Z,16Z,19Z)-docosapentaenoyl-CoA + 2 Fe(II)-[cytochrome b5] + O2 + 2 H(+) = (4Z,7Z,10Z,13Z,16Z,19Z)-docosahexaenoyl-CoA + 2 Fe(III)-[cytochrome b5] + 2 H2O (RHEA:63652)

Literature: PMID:20826444, PMID:11397798
